Curated chemical-gene interactions, Comparative Toxicogenomics Database
Organism: Danio rerio

Effects on cell and tissue processes:
- [4-bromo-2-(4-chlorophenyl)-5-(trifluoromethyl)-1H-pyrrole-3-carbonitrile affects fumarate metabolic process] which results in decreased abundance of the compound, in Embryo, Nonmammalian (PMID 33027873)
- [[Cadmium co-treated with [Polyvinyl Chloride results in increased abundance of Microplastics]] affects metabolic process] which results in decreased abundance of the compound, in Intestines (PMID 39288879)
- [[Polypropylenes results in increased abundance of Microplastics] which affects metabolic process] which results in decreased abundance of the compound, in Intestines (PMID 39288879)

Compound: fumaric acid (MeSH C032005)
